# class f frizzled protein
Organism: Homo sapiens
Source: GPCRdb, functional category of intercellular communication
Parent category: receptor

Members (11):
- FZD1, FZD10, FZD2, FZD3, FZD4, FZD5, FZD6, FZD7, FZD8, FZD9, SMO